One subsystem of iAT_PLT_636, a genome-scale metabolic model of Homo sapiens: 124 reactions and 89 genes.

- 2 Sodium [extracellular space] + Phosphate [extracellular space] ⇌ 2 Sodium [cytosol] + Phosphate [cytosol]. Phosphate transport in/out via two Na+ symporter, encoded by SLC34A3.
- 3 Sodium [extracellular space] + Thiosulfate [extracellular space] ⇌ 3 Sodium [cytosol] + Thiosulfate [cytosol]. Thiosulfate transport via sodium symport, encoded by SLC13A1.
- H2O [extracellular space] ⇌ H2O [cytosol]. H2O transport via diffusion, encoded by SLC5A1.
- Sodium [extracellular space] + L-Tryptophan [extracellular space] ⇌ Sodium [cytosol] + L-Tryptophan [cytosol]. L-tryptophan transport in via sodium symport, encoded by SLC6A14.
- L-Tryptophan [extracellular space] ⇌ L-Tryptophan [cytosol]. L-tryptophan transport, encoded by SLC16A10.
- AMP [extracellular space] ⇌ AMP [cytosol]. AMPt, no gene assigned.
- L-Valine [extracellular space] ⇌ L-Valine [cytosol]. L-valine transport via diffusion (extracellular to cytosol), encoded by SLC43A1 or SLC43A2.
- Sodium [extracellular space] + L-Valine [extracellular space] ⇌ Sodium [cytosol] + L-Valine [cytosol]. L-valine transport in via sodium symport, encoded by SLC6A14.
- Thymine [extracellular space] ⇌ Thymine [cytosol]. Thymine reversible transport via facilated diffusion, encoded by SLC29A2.
- Thymidine [extracellular space] → Thymidine [cytosol]. Thymd transport, encoded by SLC29A1.
- 2 Sodium [extracellular space] + Thymidine [extracellular space] → 2 Sodium [cytosol] + Thymidine [cytosol]. Thymidine transport (1:2 Na/Thymd cotransport), encoded by SLC28A3.
- 2 Sodium [extracellular space] + Uridine [extracellular space] ⇌ 2 Sodium [cytosol] + Uridine [cytosol]. Uridine transport in via sodium symport (1:2), encoded by SLC28A3.
- Sodium [extracellular space] + Uridine [extracellular space] ⇌ Sodium [cytosol] + Uridine [cytosol]. Uridine transport in via sodium symport, encoded by SLC28A2 or SLC28A1 or SLC28A3.
- Uridine [extracellular space] ⇌ Uridine [cytosol]. Uridine facilated transport in cytosol, encoded by SLC29A1.
- Sodium [extracellular space] + Thymidine [extracellular space] → Sodium [cytosol] + Thymidine [cytosol]. Thymidine transport in via sodium symport, encoded by SLC28A1 or SLC28A3.
- Glycine [extracellular space] + H+ [extracellular space] ⇌ Glycine [cytosol] + H+ [cytosol]. Glycine reversible transport via proton symport, encoded by SLC36A1.
- Thiocyanate [cytosol] → Thiocyanate [extracellular space]. Thiocyanate transport via diffusion (cytosol to extracellular), no gene assigned.
- H2O [extracellular space] + Urea [extracellular space] ⇌ H2O [cytosol] + Urea [cytosol]. Urea, water cotransport, encoded by SLC5A1.
- Urea [extracellular space] ⇌ Urea [cytosol]. Urea transport via facilitate diffusion, encoded by SLC5A5 or SLC14A2 or SLC14A1 or SLC5A1.
- Uracil [extracellular space] ⇌ Uracil [cytosol]. Uracil transport via facilated diffusion, encoded by SLC29A2.
- 1-alkyl 2-acteylglycerol 3-phosphocholine (homo sapiens) [extracellular space] → 1-alkyl 2-acteylglycerol 3-phosphocholine (homo sapiens) [cytosol]. 1-Alkyl 2-Acteylglycerol 3-Phosphocholine Transport, Vescicular, no gene assigned.
- Urate [cytosol] ⇌ Urate [extracellular space]. Urate export from cytosol, no gene assigned.
- 3 Sodium [extracellular space] + Succinate [extracellular space] ⇌ 3 Sodium [cytosol] + Succinate [cytosol]. Succinate transport via sodium symport, encoded by SLC13A3.
- 2 Sodium [extracellular space] + Succinate [extracellular space] ⇌ 2 Sodium [cytosol] + Succinate [cytosol]. Succinate transport via sodium symport, encoded by SLC13A2.
- Sodium [extracellular space] + L-Tyrosine [extracellular space] ⇌ Sodium [cytosol] + L-Tyrosine [cytosol]. L-tyrosine transport in via sodium symport, encoded by SLC6A14.
- L-Tyrosine [extracellular space] ⇌ L-Tyrosine [cytosol]. L-tyrosine transport, encoded by SLC16A10.
- Sphingosine 1-phosphate [cytosol] ⇌ Sphingosine 1-phosphate [extracellular space]. Sphingosine-1-phosphate transport, no gene assigned.
- Tyramine O-sulfate [cytosol] → Tyramine O-sulfate [extracellular space]. Tyramine O-sulfate transport (diffusion), no gene assigned.
- Sphingosylphosphorylcholine (homo sapiens) [cytosol] ⇌ Sphingosylphosphorylcholine (homo sapiens) [extracellular space]. Sphingosylphosphorylcholine transport (diffusion), no gene assigned.
- 3 Sodium [extracellular space] + Sulfate [extracellular space] ⇌ 3 Sodium [cytosol] + Sulfate [cytosol]. Sulfate transport via sodium symport, encoded by SLC13A1.
- 2 Sodium [extracellular space] + Sulfate [extracellular space] ⇌ 2 Sodium [cytosol] + Sulfate [cytosol]. Sulfate transport via sodium symport, encoded by SLC13A4.
- 2 Bicarbonate [cytosol] + Sulfate [extracellular space] ⇌ 2 Bicarbonate [extracellular space] + Sulfate [cytosol]. Sulfate transport via bicarbonate countertransport, encoded by SLC26A11 or SLC26A7 or SLC26A9 or SLC26A2 or SLC26A1 or SLC26A8 or SLC26A3.
- Bicarbonate [cytosol] + Prostaglandin D2 [extracellular space] ⇌ Bicarbonate [extracellular space] + Prostaglandin D2 [cytosol]. Prostaglandin transport via bicarbonate countertransport, encoded by SLCO2A1.
- Bilirubin cytosol [extracellular space] + Bicarbonate [cytosol] ⇌ Bilirubin cytosol [cytosol] + Bicarbonate [extracellular space]. Bilirubin transport via bicarbonate countertransport, encoded by SLCO1B1.
- Bicarbonate [extracellular space] + Sodium [extracellular space] ⇌ Bicarbonate [cytosol] + Sodium [cytosol]. Bicarbonate transport (Na/HCO3 cotransport), encoded by SLC4A7.
- Chloride [cytosol] + Bicarbonate [extracellular space] ⇌ Chloride [extracellular space] + Bicarbonate [cytosol]. Bicarbonate transport (Cl-/HCO3- exchange), encoded by SLC4A1 or SLC4A2.
- Chloride [cytosol] + 2 Sulfate [extracellular space] ⇌ Chloride [extracellular space] + 2 Sulfate [cytosol]. Sulfate transport via chloride countertransport (2:1), encoded by SLC26A6.
- 2 Chloride [extracellular space] + Hydroxide ion [cytosol] ⇌ 2 Chloride [cytosol] + Hydroxide ion [extracellular space]. Chloride transport via hydroxide countertransport (2:1), encoded by SLC26A6.
- 5-Methyltetrahydrofolate [extracellular space] + Hydroxide ion [cytosol] ⇌ 5-Methyltetrahydrofolate [cytosol] + Hydroxide ion [extracellular space]. 5-methyltetrahydrofolate transport via anion exchange, encoded by SLC19A1.
- 5-Methyltetrahydrofolate [extracellular space] ⇌ 5-Methyltetrahydrofolate [cytosol]. 5-Methyltetrahydrofolate transport via receptor binding and protolysis, encoded by FOLR1.
- Thromboxane A2 [extracellular space] ⇌ Thromboxane A2 [cytosol]. Thromboxane A2 transport, no gene assigned.
- H+ [extracellular space] + Pyruvate [extracellular space] ⇌ H+ [cytosol] + Pyruvate [cytosol]. Pyruvate transport in via proton symport, encoded by SLC16A7 or SLC16A3.
- 2 H+ [cytosol] + Phosphate [cytosol] ⇌ 2 H+ [mitochondria] + Phosphate [mitochondria]. Phosphate mitochondrial transport via proton symport, no gene assigned.
- L-Phenylalanine [extracellular space] ⇌ L-Phenylalanine [cytosol]. L-phenylalanine transport via diffusion (extracellular to cytosol), encoded by SLC43A2 or SLC16A10.
- Sodium [extracellular space] + L-Phenylalanine [extracellular space] ⇌ Sodium [cytosol] + L-Phenylalanine [cytosol]. L-phenylalanine transport in via sodium symport, encoded by SLC7A1.
- Protoheme [extracellular space] ⇌ Protoheme [cytosol]. Heme transport, encoded by SLC46A1.
- Alpha-N-Phenylacetyl-L-glutamine [cytosol] ⇌ Alpha-N-Phenylacetyl-L-glutamine [extracellular space]. PHEACGLN extracellular transport via diffusion, no gene assigned.
- 2 Sodium [extracellular space] + L-Proline [extracellular space] ⇌ 2 Sodium [cytosol] + L-Proline [cytosol]. PROt4 LPAREN 2 RPAREN r, encoded by SLC6A7.
- H+ [extracellular space] ⇌ H+ [cytosol]. Proton diffusion, no gene assigned.
- H+ [extracellular space] + Ammonium [cytosol] ⇌ H+ [cytosol] + Ammonium [extracellular space]. Ammonia transport via proton antiport, encoded by RHAG or RHBG.
- Ornithine [extracellular space] → Ornithine [cytosol]. Ornithine transport via diffusion, encoded by SLC7A1.
- D-Glucose [extracellular space] ⇌ D-Glucose [cytosol]. Glucose transport  uniport, encoded by SLC2A14 or SLC2A9 or SLC2A6 or SLC2A3.
- O2 [extracellular space] ⇌ O2 [cytosol]. O2 transport  diffusion, no gene assigned.
- Sulfate derivative of norepinephrine [cytosol] → Sulfate derivative of norepinephrine [extracellular space]. Norepinephrine sulfate transport (diffusion), no gene assigned.
- Superoxide anion [cytosol] ⇌ Superoxide anion [extracellular space]. Superoxide anion transport via diffusion (extracellular), no gene assigned.
- Nitric oxide [extracellular space] ⇌ Nitric oxide [cytosol]. NO transport (diffusion), no gene assigned.
- D-Galactose [extracellular space] ⇌ D-Galactose [cytosol]. Galactose transport (uniport), encoded by SLC2A3.
- 2 ATP [cytosol] + 3 Dopamine [cytosol] + 2 H2O [cytosol] → 2 ADP [cytosol] + 3 Dopamine [extracellular space] + 2 H+ [cytosol] + 2 Phosphate [cytosol]. Dopamine secretion via secretory vesicle (ATP driven), encoded by SLC18A2.
- Dopamine 3-O-sulfate [cytosol] → Dopamine 3-O-sulfate [extracellular space]. Dopamine 3-0-sulfate transport (diffusion), no gene assigned.
- D-Fructose [extracellular space] + Sodium [extracellular space] ⇌ D-Fructose [cytosol] + Sodium [cytosol]. D-fructose transport  via sodium cotransport, encoded by SLC5A9.
- D-Fructose [extracellular space] ⇌ D-Fructose [cytosol]. D-fructose transport in via uniport, encoded by SLC2A7 or SLC2A2 or SLC2A11 or SLC2A8 or SLC2A5.
- Dehydroascorbate [extracellular space] ⇌ Dehydroascorbate [cytosol]. Dehydroascorbate transport (uniport), encoded by SLC2A3.
- Fe2+ [extracellular space] → Fe2+ [cytosol]. Iron  II  transport, no gene assigned.
- Cytidine [extracellular space] ⇌ Cytidine [cytosol]. Cytidine facilated transport in cytosol, encoded by SLC29A1.
- Hexadecanoate (n-C16:0) [cytosol] + Sodium [cytosol] ⇌ Hexadecanoate (n-C16:0) [extracellular space] + Sodium [extracellular space]. Fatty acid electroneutral transport, encoded by SLC27A3 or SLC27A1 or SLC27A4.
- L-Arginine [extracellular space] ⇌ L-Arginine [cytosol]. ARGtiDF, encoded by SLC7A1.
- Guanosine [extracellular space] ⇌ Guanosine [cytosol]. Guanosine facilated transport in cytosol, encoded by SLC29A1.
- Hydrogen cyanide [extracellular space] ⇌ Hydrogen cyanide [cytosol]. Cyanide transport via diffusion (extracellular to cytosol), no gene assigned.
- L-Carnitine [extracellular space] + Sodium [extracellular space] ⇌ L-Carnitine [cytosol] + Sodium [cytosol]. L-carnitine inward transport by Na+ symport, encoded by SLC22A5.
- L-Carnitine [extracellular space] ⇌ L-Carnitine [cytosol]. L carnitine reversible transport, encoded by SLC22A4.
- L-Carnitine [extracellular space] ⇌ L-Carnitine [cytosol]. L carnitine reversible transport, encoded by SLC22A5.
- Creatine cytosol [extracellular space] + 2 Sodium [extracellular space] ⇌ Creatine cytosol [cytosol] + 2 Sodium [cytosol]. CREATt4 LPAREN 2 RPAREN r, encoded by SLC6A10P or SLC6A8.
- Glycine betaine [extracellular space] + 2 Sodium [extracellular space] ⇌ Glycine betaine [cytosol] + 2 Sodium [cytosol]. GLYBt4 LPAREN 2 RPAREN r, encoded by SLC6A12.
- Carbon monoxide [cytosol] ⇌ Carbon monoxide [extracellular space]. CO transporter via diffusion, no gene assigned.
- CO2 [extracellular space] ⇌ CO2 [cytosol]. CO2 transporter via diffusion, no gene assigned.
- Citrate [extracellular space] + 4 Sodium [extracellular space] ⇌ Citrate [cytosol] + 4 Sodium [cytosol]. Citrate transport via sodium symport, encoded by SLC13A5.
- Citrate [extracellular space] + 2 Sodium [extracellular space] ⇌ Citrate [cytosol] + 2 Sodium [cytosol]. Citrate transport via sodium symport, encoded by SLC13A2.
- Choline [extracellular space] ⇌ Choline [cytosol]. Choline uniport, encoded by SLC22A5 or SLC22A2.
- Choline [extracellular space] + Sodium [extracellular space] ⇌ Choline [cytosol] + Sodium [cytosol]. Choline, sodium cotransport, encoded by SLC5A7.
- 3',5'-Cyclic GMP [cytosol] + ATP [cytosol] + H2O [cytosol] → 3',5'-Cyclic GMP [extracellular space] + ADP [cytosol] + H+ [cytosol] + Phosphate [cytosol]. CGMP transport (ATP-dependent), encoded by ABCC4 or ABCC5.
- ATP [cytosol] + 2 Calcium [cytosol] + H2O [cytosol] → ADP [cytosol] + 2 Calcium [extracellular space] + H+ [extracellular space] + Phosphate [cytosol]. CAATPS, encoded by ATP2B1 or ATP2B4.
- 3 Adrenaline [cytosol] + 2 ATP [cytosol] + 2 H2O [cytosol] → 2 ADP [cytosol] + 3 Adrenaline [extracellular space] + 2 H+ [cytosol] + 2 Phosphate [cytosol]. Adrenaline secretion via secretory vesicle (ATP driven), encoded by SLC18A2.
- Adenosine [extracellular space] ⇌ Adenosine [cytosol]. Adenosine facilated transport in cytosol, encoded by SLC29A1.
- Adenine [extracellular space] ⇌ Adenine [cytosol]. Adenine transport via diffusion, encoded by SLC29A2.
- Acetate [extracellular space] + H+ [extracellular space] ⇌ Acetate [cytosol] + H+ [cytosol]. Acetate reversible transport via proton symport, no gene assigned.
- 4-Nitrophenol [extracellular space] ⇌ 4-Nitrophenol [cytosol]. Xenobiotic transport, no gene assigned.
- L-Ascorbate [extracellular space] + Sodium [extracellular space] ⇌ L-Ascorbate [cytosol] + Sodium [cytosol]. L-ascorbate transport via proton symport, encoded by SLC23A2.
- L-Ascorbate [extracellular space] ⇌ L-Ascorbate [cytosol]. L-ascorbate transport via facilitated diffusion, no gene assigned.
- 4-Nitrophenyl sulfate [extracellular space] ⇌ 4-Nitrophenyl sulfate [cytosol]. Xenobiotic transport, no gene assigned.
- L-Histidine [extracellular space] → L-Histidine [cytosol]. L-histidine transport via diffusion (extracellular to cytosol), encoded by SLC38A4.
- L-Histidine [extracellular space] + Sodium [extracellular space] → L-Histidine [cytosol] + Sodium [cytosol]. L-histidine transport in via sodium symport, encoded by SLC6A14 or SLC38A2.
- 2 ATP [cytosol] + 2 H2O [cytosol] + 3 Histamine extracellular [cytosol] → 2 ADP [cytosol] + 2 H+ [cytosol] + 3 Histamine extracellular [extracellular space] + 2 Phosphate [cytosol]. Histamine secretion via secretory vesicle (ATP driven), encoded by SLC18A2.
- L-Methionine [extracellular space] ⇌ L-Methionine [cytosol]. L-methionine transport via diffusion (extracellular to cytosol), encoded by SLC43A1 or SLC43A2.
- L-Methionine [extracellular space] + Sodium [extracellular space] ⇌ L-Methionine [cytosol] + Sodium [cytosol]. L-methionine transport in via sodium symport, encoded by SLC22A5 or SLC38A1 or SLC6A14 or SLC38A2.
- L-Leucine [cytosol] + L-Methionine [extracellular space] ⇌ L-Leucine [extracellular space] + L-Methionine [cytosol]. Methionine/Leucine exchange (Met in), encoded by SLC3A2 and SLC7A5.
- L-Leucine [extracellular space] + Sodium [extracellular space] ⇌ L-Leucine [cytosol] + Sodium [cytosol]. L-leucine transport in via sodium symport, encoded by SLC3A2 or SLC7A1.
- L-Lysine [extracellular space] → L-Lysine [cytosol]. LYStiDF, encoded by SLC7A1.
- L-Lysine [extracellular space] + Sodium [extracellular space] → L-Lysine [cytosol] + Sodium [cytosol]. L-lysine transport in via sodium symport, encoded by SLC22A5 or SLC6A14.
- Hydrogen peroxide [extracellular space] ⇌ Hydrogen peroxide [cytosol]. Hydrogen peroxide transport via diffusion, no gene assigned.
- Linoleic acid (all cis C18:2) n-6 [extracellular space] ⇌ Linoleic acid (all cis C18:2) n-6 [cytosol]. Linoleic acid (n-C18:2) transport in via diffusion, no gene assigned.
- Leukotriene F4 cytosol [extracellular space] ⇌ Leukotriene F4 cytosol [cytosol]. Leukotriene F4 transport, no gene assigned.
- H+ [extracellular space] + L-Lactate [extracellular space] ⇌ H+ [cytosol] + L-Lactate [cytosol]. L lactate reversible transport via proton symport, encoded by SLC16A7 or SLC16A3.
- Myo-Inositol [extracellular space] + 2 Sodium [extracellular space] ⇌ Myo-Inositol [cytosol] + 2 Sodium [cytosol]. Inositol transport via sodium symport, encoded by SLC5A11.
- Myo-Inositol [extracellular space] + Sodium [extracellular space] ⇌ Myo-Inositol [cytosol] + Sodium [cytosol]. Inositol transport via sodium symport, encoded by SLC5A3.
- L-Isoleucine [extracellular space] ⇌ L-Isoleucine [cytosol]. L-isoleucine transport via diffusion (extracellular to cytosol), encoded by SLC43A1 or SLC43A2.
- L-Isoleucine [extracellular space] + Sodium [extracellular space] ⇌ L-Isoleucine [cytosol] + Sodium [cytosol]. L-isoleucine transport in via sodium symport, encoded by SLC6A14.
- Hypoxanthine [extracellular space] ⇌ Hypoxanthine [cytosol]. Hypoxanthine transport, encoded by SLC29A2.
- 4-Hydroxyphenylacetate [cytosol] ⇌ 4-Hydroxyphenylacetate [extracellular space]. Hydroxyphenylacetate transport via diffusion, no gene assigned.
- 2 Potassium [cytosol] + 2 Sodium [extracellular space] + Serotonin [extracellular space] ⇌ 2 Potassium [extracellular space] + 2 Sodium [cytosol] + Serotonin [cytosol]. SRTNt6 LPAREN 2 RPAREN r, encoded by SLC6A4.
- ATP [cytosol] + H2O [cytosol] + 2 Potassium [extracellular space] + 3 Sodium [cytosol] → ADP [cytosol] + H+ [cytosol] + 2 Potassium [cytosol] + 3 Sodium [extracellular space] + Phosphate [cytosol]. Na+/K+ exchanging ATPase (EC 3.6.3.9), encoded by (ATP1B1 and ATP1A3) or (ATP1A2 and ATP1B4) or (ATP1A1 and ATP1B3) or (ATP1B1 and ATP1A4) or (ATP1B2 and ATP1A3) or (ATP1B2 and ATP1A1) or (ATP1B2 and ATP1A2) or (ATP1B1 and ATP1A1) or (ATP1B4 and ATP1A1) or (ATP1B4 and ATP1A4) or (ATP1B1 and ATP1A2).
- L-Glutamate [extracellular space] + H+ [extracellular space] + Potassium [cytosol] + 3 Sodium [extracellular space] → L-Glutamate [cytosol] + H+ [cytosol] + Potassium [extracellular space] + 3 Sodium [cytosol]. Glutamate transport via Na, H symport and K antiport, encoded by SLC1A1.
- L Cystine [extracellular space] + L-Glutamate [cytosol] → L Cystine [cytosol] + L-Glutamate [extracellular space]. L-cystine/L-glutamate exchanger, encoded by SLC3A2 and SLC7A11.
- L-Aspartate [extracellular space] + H+ [extracellular space] + Potassium [cytosol] + 3 Sodium [extracellular space] ⇌ L-Aspartate [cytosol] + H+ [cytosol] + Potassium [extracellular space] + 3 Sodium [cytosol]. L-aspartate transport via Na, H symport and K antiport, encoded by SLC1A1.
- L-Glutamine [cytosol] + L-Serine [extracellular space] ⇌ L-Glutamine [extracellular space] + L-Serine [cytosol]. L-Serine/Glutamine reversible exchange, encoded by SLC3A2 and SLC7A10.
- L-Glutamine [extracellular space] ⇌ L-Glutamine [cytosol]. L-glutamine transport via diffusion, no gene assigned.
- L-Alanine [extracellular space] + L-Glutamine [cytosol] ⇌ L-Alanine [cytosol] + L-Glutamine [extracellular space]. L-alanine/glutamine reversible exchange, encoded by SLC3A2 and SLC7A10.
- L-Alanine [cytosol] + L-Asparagine [extracellular space] + Sodium [extracellular space] → L-Alanine [extracellular space] + L-Asparagine [cytosol] + Sodium [cytosol]. L-alanine/L-asparagine Na-dependent exchange (Asn-L in), encoded by SLC1A5.
- L-Asparagine [extracellular space] + Sodium [extracellular space] + L-Serine [cytosol] → L-Asparagine [cytosol] + Sodium [cytosol] + L-Serine [extracellular space]. L-serine/L-asparagine Na-dependent exchange (Asn-L in), encoded by SLC1A5.
- Octadecenoate (n-C18:1) [extracellular space] ⇌ Octadecenoate (n-C18:1) [cytosol]. Octadecenoate  n C181  transport in via uniport, no gene assigned.
- Sodium [cytosol] + Octadecenoate (n-C18:1) [cytosol] ⇌ Sodium [extracellular space] + Octadecenoate (n-C18:1) [extracellular space]. Fatty acid electroneutral transport, encoded by SLC27A1.
- Octadecanoate (n-C18:0) [extracellular space] ⇌ Octadecanoate (n-C18:0) [cytosol]. Octadecanoate  n C180  transport in via uniport, no gene assigned.
- Sodium [cytosol] + Octadecanoate (n-C18:0) [cytosol] ⇌ Sodium [extracellular space] + Octadecanoate (n-C18:0) [extracellular space]. Fatty acid electroneutral transport, encoded by SLC27A1.
- Arachidonic acid [cytosol] + Sodium [cytosol] ⇌ Arachidonic acid [extracellular space] + Sodium [extracellular space]. Fatty acid electroneutral transport, encoded by SLC27A5.
- Arachidonic acid [extracellular space] ⇌ Arachidonic acid [cytosol]. Fatty acid transport via diffusion, no gene assigned.

Genes: SLC34A3, SLC13A1, SLC5A1, SLC6A14, SLC16A10, SLC43A1, SLC43A2, SLC29A2, SLC29A1, SLC28A3, SLC28A2, SLC28A1, SLC36A1, SLC5A5, SLC14A2, SLC14A1, SLC13A3, SLC13A2, SLC6A4, SLC13A4, SLC26A11, SLC26A7, SLC26A9, SLC26A2, SLC26A1, SLC26A8, SLC26A3, SLC26A6, SLC3A2, SLC7A10, SLC16A7, SLC16A3, SLC7A1, SLC46A1, SLC6A7, SLCO2A1, RHAG, RHBG, ATP1B1, ATP1A3, ATP1A2, ATP1B4, ATP1A1, ATP1B3, ATP1A4, ATP1B2, SLC2A14, SLC2A9, SLC2A6, SLC2A3, SLC18A2, SLC5A9, SLC2A7, SLC2A2, SLC2A11, SLC2A8, SLC2A5, SLC27A5, SLC7A11, SLC27A1, SLC27A3, SLC27A4, SLC22A5, SLC22A4, SLC6A10P, SLC6A8, SLC6A12, SLC1A1, SLC13A5, SLC22A2, SLC5A7, ABCC4, ABCC5, ATP2B1, ATP2B4, SLCO1B1, SLC1A5, SLC23A2, SLC19A1, FOLR1, SLC38A4, SLC38A2, SLC38A1, SLC7A5, SLC4A7, SLC4A1, SLC4A2, SLC5A11, SLC5A3

Subsystem: Transport, Extracellular